Organism: Homo sapiens
Source: miRTarBase
Content: experimentally tested microRNA to target interactions; genes are those of the organism named

Repressed targets with strong evidence (1):
- ZBTB7A (zinc finger and BTB domain containing 7A): Luciferase reporter assay, qRT-PCR (site cagtttttgct---gcgccccctgc, caggacccgct----gcgttttttgc); PMID 23355454

microRNA: rno-miR-21-5p
